Tumor suppressor protein menin inhibits AKT activation by regulating its cellular localization
The tumor suppressor protein menin inhibits AKT activation by regulating its cellular localization. Yan Wang, et al. Cancer Res. ;71(2):371-382. PMC3076053, F7

Menin inhibits AKT signaling by association with AKT. Upon growth factor stimulation, menin interacts with AKT in the cytoplasm and subsequently reduces the translocation of AKT to the plasma membrane, thus inactivating AKT.
